Peptidoglycan biosynthesis in Rhodococcus opacus (strain B4)

Class: Cell wall biogenesis

Member: D-alanine--D-alanine ligase, gene ddl (ROP_65580), UniProt C1B2N8, EC 6.3.2.4
  2 D-alanine + ATP = D-alanyl-D-alanine + ADP + phosphate + H(+) [RHEA:11224]
  Cofactors: Mg(2+), Mn(2+)
  Location: Cytoplasm
  Evidence for the pathway: by sequence model
Member: Phospho-N-acetylmuramoyl-pentapeptide-transferase, gene mraY (ROP_08190), UniProt C1AU58, EC 2.7.8.13
  UDP-N-acetyl-alpha-D-muramoyl-L-alanyl-gamma-D-glutamyl-meso-2,6-diaminopimeloyl-D-alanyl-D-alanine + di-trans,octa-cis-undecaprenyl phosphate = di-trans,octa-cis-undecaprenyl diphospho-N-acetyl-alpha-D-muramoyl-L-alanyl-D-glutamyl-meso-2,6-diaminopimeloyl-D-alanyl-D-alanine + UMP [RHEA:28386]
  Cofactors: Mg(2+)
  Location: Cell membrane; Multi-pass membrane protein
  Function: Catalyzes the initial step of the lipid cycle reactions in the biosynthesis of the cell wall peptidoglycan: transfers peptidoglycan precursor phospho-MurNAc-pentapeptide from UDP-MurNAc-pentapeptide onto the lipid carrier undecaprenyl phosphate, yielding undecaprenyl-pyrophosphoryl-MurNAc-pentapeptide, known as lipid I.
  Evidence for the pathway: by sequence model
Member: UDP-N-acetylmuramate--L-alanine ligase, gene murC (ROP_08150), UniProt C1AU54, EC 6.3.2.8
  UDP-N-acetyl-alpha-D-muramate + L-alanine + ATP = UDP-N-acetyl-alpha-D-muramoyl-L-alanine + ADP + phosphate + H(+) [RHEA:23372]
  Location: Cytoplasm
  Evidence for the pathway: by sequence model
Member: UDP-N-acetylglucosamine--N-acetylmuramyl-(pentapeptide) pyrophosphoryl-undecaprenol N-acetylglucosamine transferase, gene murG (ROP_08160), UniProt C1AU55, EC 2.4.1.227
  di-trans,octa-cis-undecaprenyl diphospho-N-acetyl-alpha-D-muramoyl-L-alanyl-D-glutamyl-meso-2,6-diaminopimeloyl-D-alanyl-D-alanine + UDP-N-acetyl-alpha-D-glucosamine = di-trans,octa-cis-undecaprenyl diphospho-[N-acetyl-alpha-D-glucosaminyl-(1->4)]-N-acetyl-alpha-D-muramoyl-L-alanyl-D-glutamyl-meso-2,6-diaminopimeloyl-D-alanyl-D-alanine + UDP + H(+) [RHEA:31227]
  Location: Cell membrane; Peripheral membrane protein; Cytoplasmic side
  Evidence for the pathway: by sequence model
